Caption: Tyr biosynthesis and associated pathways in legumes. In addition to a highly regulated plastid localized ADH pathway for Tyr biosynthesis, legumes possess a Tyr‐insensitive, cytosolic PDH enzyme (blue). Tyr synthesized in the plastids is exported into the cytosol where it can be incorporated into proteins, enter the Tyr degradation pathway to the TCA cycle or serve as a precursor to specialized metabolism. Black dotted lines denote known or potential transport steps, and red dotted lines represent feedback regulation with arrows meaning induction and hashes inhibition. AGN, arogenate; ADT, arogenate dehydratase; CM, chorismate mutase; HGA, homogentisate; HPP, 4‐hydroxyphenylpyruvate; HPPD, HPP dioxygenase; PPA‐AT, prephenate aminotransferase; TyrAa/ADH, arogenate dehydrogenase; TyrAp/PDH, prephenate dehydrogenase; Tyr‐AT, tyrosine aminotransferase.
Paper: Role of cytosolic, tyrosine‐insensitive prephenate dehydrogenase in Medicago truncatula . Craig A. Schenck, et al. Plant Direct. 2020 May;4(5):e00218. PMC7196213, F1
Pathway figure: Tyr biosynthesis and associated pathways in legumes
